# DRIP2 (DREB2A-interacting protein 2)

Organism: Arabidopsis thaliana
Source: UbiBrowser, known E3 ligase substrates

E3 family: RING

Substrates (1):
- DREB2A (DRE-binding protein 2A): PMID 22199232
